Possible Homo sapiens genes, matched automatically to the figure's text: IL1B, CASP1, CASP2, CASP8, CASP9, CASP14, CASP12, CASP3, CASP4, CASP5, CASP6, CASP7, CASP10, NLRP3

Caption: Summary of cellular mechanisms leading to the activation of the NLRP3 inflammasome. Depending on the pathogenic activator, two different types of cellular mechanisms lead to the assembly and activation of NLRP3 inflammasome, crucial for the production of atherogenic molecules (interleukin (IL)-1β). (A) The “canonical pathway” is (1) activated by the phagocytosis of molecular products (e.g., cholesterol crystals in the atherosclerotic lesion) or peculiar pathogen-associated molecules or cellular stimuli (e.g., ATP via the P2X7 receptor), and involves (2) the activation of lysosomial cathepsins and (3) pro-apoptotic mitochondrial signals. (B) The “non-canonical pathway” evolutionary developed for the phagocytosis of peculiar bacterial species, (1) either by endocytosis or by direct invasion; this in turn (2) activates programmed digestion of these products with the release of virulent proteins from the wall membrane of bacteria which (3) induce the assembly of caspase 11. Both mechanisms induce massive efflux of potassium, which is then crucial for the assembly of the components of the NLRP3 inflammasome. This will finally turn pro-caspase 1 into active caspase 1 to favor the release of the final mature form of IL-1β. mtDNA, mitochondrial DNA; ROS, reactive oxygen species; CARD, caspase activation and recruitment domain.
Paper: Multifactorial Activation of NLRP3 Inflammasome: Relevance for a Precision Approach to Atherosclerotic Cardiovascular Risk and Disease. Andrea Baragetti, et al. Int J Mol Sci. 2020 Jun;21(12):4459. PMC7352274, F1
Pathway figure: Summary of cellular mechanisms leading to the activation of the NLRP3 inflammasome
